BMPR2 (bone morphogenetic protein receptor, type II (serine/threonine kinase))
Signalling relations curated in SPIKE. Organism: Homo sapiens.

- Member of: AMHR2/BMPR2 (family)
- Upstream: CREB1 activates (+) BMPR2 by transcription regulation. CREB1 TF target genes [Sherman 2010, PMID 20864035]
- Upstream: MIR17 inhibits (-) BMPR2. Luciferase activity assay [Brock 2009, PMID 19390056]
- Upstream: MIR21 inhibits (-) BMPR2. activity assay [Frankel 2008, PMID 17991735] [Qin 2009, PMID 19578724]
- Upstream: MIR20A inhibits (-) BMPR2. Luciferase activity assay [Brock 2009, PMID 19390056]
- Upstream: MIR19A inhibits (-) BMPR2. Luciferase activity assay [Brock 2009, PMID 19390056]